Reaction: NADH + H+ + p-Nitrobenzaldehyde <-> NAD+ + p-Nitrobenzyl alcohol (SABIO-RK)

Bos taurus: prostaglandin-F synthase (EC 1.1.1.188), AKR1C3 (P52897). Source: Purification and characterization of prostaglandin F synthase from bovine liver (PMID 1605628).
  - H+ + p-Nitrobenzaldehyde + NADH => NAD+ + p-Nitrobenzyl alcohol; tissue liver; rate law Michaelis-Menten; pH 6.5, 37 °C; Vmax 9.35e-06 mol s^-1 g^-1, concentration(p-Nitrobenzaldehyde) 0.0005 M, Km(NADH) 0.004 M
Candida tenuis: aldehyde reductase (EC 1.1.1.21).
  - NADH + p-Nitrobenzaldehyde + H+ => p-Nitrobenzyl alcohol + NAD+; rate law Michaelis-Menten; recombinant; pH 7, 25 °C; concentration(unknown compound) 2e-08 M, kcat/Km(p-Nitrobenzaldehyde) 5.896e+04 M^-1 s^-1, concentration(p-Nitrobenzaldehyde) 7.6e-05 to 0.0019 M, concentration(NADH) 0.0002 M, kcat 22.4 ± 0.9 s^-1, Km(p-Nitrobenzaldehyde) 0.00038 ± 5e-05 M
Comamonas testosteroni: 3alpha-hydroxysteroid dehydrogenase (B-specific) (EC 1.1.1.50).
  - H+ + NADH + p-Nitrobenzaldehyde => NAD+ + p-Nitrobenzyl alcohol; pH 7; Vmax 8.333e-07 mol s^-1 g^-1, Km(p-Nitrobenzaldehyde) 0.00109 M, concentration(NADH) 0.0002 M
Comamonas testosteroni: 3alpha-hydroxysteroid dehydrogenase (B-specific) (EC 1.1.1.50), hsdA (P80702). Source: Functional expression, purification, and characterization of 3alpha-hydroxysteroid dehydrogenase/carbonyl reductase from Comamonas testosteroni (PMID 10833462).
  - NADH + H+ + p-Nitrobenzaldehyde => NAD+ + p-Nitrobenzyl alcohol; recombinant; pH 7; Vmax 0.02705 mol s^-1 g^-1, Km(p-Nitrobenzaldehyde) 0.003286 M, concentration(NADH) 0.0002 M
Mus musculus: Succinic semialdehyde reductase (EC 1.1.1.n11), Akr7a2 (Q8CG76). Source: Characterisation of a novel mouse liver aldo-keto reductase AKR7A5 (PMID 12123834).
  - p-Nitrobenzaldehyde + H+ + NADH => p-Nitrobenzyl alcohol + NAD+; tissue liver; rate law Michaelis-Menten; recombinant; pH 6.6, 25 °C; concentration(unknown compound) 0.01 mg/ml, Km(NADH) 0.00147 ± 2.3e-05 M, kcat 1.917 ± 1.683 s^-1, kcat/Km(NADH) 1310 M^-1 s^-1
Pseudomonas sp.: 3alpha-hydroxysteroid dehydrogenase (B-specific) (EC 1.1.1.50).
  - p-Nitrobenzaldehyde + H+ + NADH => NAD+ + p-Nitrobenzyl alcohol; pH 7; concentration(NADH) 0.0002 M, Vmax 8.333e-07 mol s^-1 g^-1, Km(p-Nitrobenzaldehyde) 0.001 M
Rattus norvegicus: 3alpha-hydroxysteroid dehydrogenase (A-specific) (EC 1.1.1.213), Akr1c9 (P23457). Source: Identification of 7 alpha,12 alpha-dihydroxy-5 beta-cholestan-3-one 3 alpha-hydroxysteroid dehydrogenase (PMID 3459552).
  - NADH + H+ + p-Nitrobenzaldehyde => p-Nitrobenzyl alcohol + NAD+; tissue liver; rate law Michaelis-Menten; recombinant; pH 7.4, 30 °C; kcat 0.1383 s^-1, kcat/Km(p-Nitrobenzaldehyde) 333.3 M^-1 s^-1, concentration(NADH) 0.0001 M, concentration(p-Nitrobenzaldehyde) 0 to 0.0001 M, Km(p-Nitrobenzaldehyde) 0.0003899 M
Rattus norvegicus: 3alpha-hydroxysteroid dehydrogenase (B-specific) (EC 1.1.1.50). Source: Purification and properties of a 3 alpha-hydroxysteroid dehydrogenase of rat liver cytosol and its inhibition by anti-inflammatory drugs (PMID 6435601).
  - NADH + H+ + p-Nitrobenzaldehyde => NAD+ + p-Nitrobenzyl alcohol; tissue liver; pH 6, 25 °C; concentration(p-Nitrobenzaldehyde) 1.5e-05 to 0.0009 M, Vmax 3.667e-05 ± 1.667e-06 mol s^-1 g^-1, Km(p-Nitrobenzaldehyde) 0.000301 ± 3.56e-05 M, concentration(NADH) 0.00018 M, Vmax/Km(p-Nitrobenzaldehyde) 0.1218 l g^-1 s^-1
Rattus norvegicus: 3(or 17)beta-hydroxysteroid dehydrogenase (EC 1.1.1.51), Akr1c12 (Q2MHD9). Source: Molecular cloning of a novel type of rat cytoplasmic 17beta-hydroxysteroid dehydrogenase distinct from the type 5 isozyme (PMID 16788056).
  - H+ + NADH + p-Nitrobenzaldehyde => NAD+ + p-Nitrobenzyl alcohol; tissue liver; rate law Michaelis-Menten; recombinant; pH 7.4, 25 °C; kcat 0.3 s^-1, concentration(NADH) 0.0001 M, Km(p-Nitrobenzaldehyde) 9.6e-05 M, kcat/Km(p-Nitrobenzaldehyde) 3333 M^-1 s^-1